Candidate Homo sapiens genes, from OCR of the figure and alias matching: RXRB, RXRG, RXRA, NFKB1, TNF, TLR10, SFTPA1, TLR4, TLR3, TLR1, TLR6, TNFRSF1A, CD5L, IRF3, NOD2, TLR5, TLR8, TLR2, IRF6, TLR9, TLR7

Caption: Integration of lipid metabolic and inflammatory signaling in macrophages by LXRs.Recognition of cytokines, bacterial components, or intact pathogens by their corresponding receptors initiates expression of proinflammatory genes (e.g., iNOS). Activation of the TLR3/4 receptors by these signals blocks LXR-dependent gene transcription and cholesterol efflux from macrophages via an IFN regulatory factor 3-dependent (IRF3-dependent) pathway. On the other hand, ligand activation of LXRs inhibits NF-κB-dependent induction of inflammatory gene expression. Intracellular bacteria induce LXRα expression, possibly through a NOD2-dependent pathway, and promote macrophage survival, through induction of Api6 (also known as AIM and SPα) and other targets (adopted from Zelcer and Tontonoz75).
Paper: Liver X Receptor: A Novel Therapeutic Target. M. B. Patel, et al. Indian J Pharm Sci. 2008 Mar-Apr;70(2):135-144. PMC2792482, Fig. 3
Pathway figure: Integration of lipid metabolic and inflammatory signaling in macrophages by LXRs
